The RDD Na+(Li+)(K+)/H+ Antiporter (RDD) Family (TC 2.A.133)
============================================================

Transporter Classification Database family. Class 2: Electrochemical Potential-driven Transporters; subclass 2.A: Porters (uniporters, symporters, antiporters). 17 transport systems.

2.A.133.1.1  Na+(Li+, K+)/H+ antiporter of 178 aas and 3 TMSs. It's characterization was described by Shao et al. 2018 (see family description).
Example: RDD family protein of Halobacillus andaensis
Substrates: sodium(1+), potassium(1+), hydron
Protein: ATI23676.1 - RDD membrane protein - Halobacillus andaensis - 3 TMS

2.A.133.1.2  RDD family protein of 133 aas and 3 TMSs
Example: RDD family protein of Methanosarcina barkeri (Q465I3) [Archaea]
Protein: Q465I3 - Putative uncharacterized protein - Methanosarcina barkeri (strain Fusaro / DSM 804) - 3 TMS
PMIDs: 16980466
Pfam: PF06271

2.A.133.1.3  Ser/Thr Kinase (N-terminus) linked to a RDD domain (C-terminus) of 3-4 TMSs (492 aas)
Example: S/T kinase/Rdd domain protein of Nodularia spumigena (A0ZK04) [Cyanobacteria]
Protein: A0ZK04 - Serine/Threonine protein kinase - Nodularia spumigena CCY9414 - 3 TMS
Pfam: PF00069, PF06271

2.A.133.1.4  Human 4TMS RDD protein fused N-terminally to a conserved hydrophilic domain of unknown function (413 aas)
Example: RDD family protein of Homo sapiens (Q9UBU6) [Eukaryotes]
Protein: FAM8A1 (Q9UBU6) - Protein FAM8A1 - Homo sapiens (Human) - 4 TMS - Membrane / Multi-pass membrane protein
PMIDs: 11707071, 14702039, 14574404, 15489334, 15144186, 18691976, 18669648
Pfam: PF06271

2.A.133.1.5  YczC of 127 aas and 3 TMSs; RDD family
Example: YczC of Bacillus subtilis [Firmicutes]
Protein: yczC (O31469) - Uncharacterized protein YczC - Bacillus subtilis (strain 168) - 3 TMS - Cell membrane / Multi-pass membrane protein

2.A.133.1.6  RDD family protein of 408 aas and 3 or 4 N-terminal TMSs
Example: RDD protein of Bdellovibrio bacteriovorus
Protein: BD_RS05655 (Q6MNK7) - Uncharacterized protein - Bdellovibrio bacteriovorus (strain ATCC 15356 / DSM 50701 / NCIB 9529 / HD100) - 4 TMS

2.A.133.1.7  RDD family protein of 157 aas and 3 TMSs
Example: RDD protein of Vibrio cholerae
Protein: Q7BGE1 - RDD family - Vibrio cholerae - 3 TMS

2.A.133.1.8  Uncharacterized RDD protein of 310 aas with 4 C-terminal TMSs.
Example: RDD protein of Stenotrophomonas maltophilia
Protein: WP_049436883.1 - RDD family protein - Stenotrophomonas maltophilia - 4 TMS

2.A.133.1.9  RDD family/signal peptidase of 313 aas and 5 TMSs. The first 4 TMSs correspond to the RDD domain-containing family (TC# 2.A.133), while the 5th TMS plus the C-terminal hydrophilic domain corresponds to the signal peptidase domain, belonging to the CAAX peptidease superfamily (TC#s 9.B.1, 9.B.2, 9.B.391 and others (see the CAXX peptidase superfamily).
Example: Peptidase of Candidatus Levybacteria bacterium
Protein: OGH12157.1 - signal peptidase I - Candidatus Levybacteria bacterium RIFCSPHIGHO2_01_FULL_40_10 - 5 TMS

2.A.133.1.10  Uncharacterized protein of 240 aas and 3 TMSs.
Example: UP of Nonlabens dokdonensis (Donghaeana dokdonensis) [Bacteroidetes]
Protein: L7WG79 - Putative transmembrane protein - Nonlabens dokdonensis (strain DSM 17205 / KCTC 12402 / DSW-6) - 3 TMS

2.A.133.1.11  Uncharacterized protein in the RDD or YckC Family of 151 aas and 3 N-terminal TMSs
Example: YckC of Bacillus subtilis
Protein: yckC (P42401) - Uncharacterized protein YckC - Bacillus subtilis (strain 168) - 3 TMS - Cell membrane / Multi-pass membrane protein

2.A.133.1.12  RDD family protein of 179 aas and 3-4 TMSs
Example: RDD family protein of Bacillus pumilus (B4AEM5) [Bacteria]
Protein: B4AEM5 - Putative RDD family protein - Bacillus pumilus ATCC 7061 - 3 TMS
Pfam: PF06271

2.A.133.1.13  RDD family protein of 159 aas and 3 TMSs.
Example: RDD protein of Helicobacter pylori
Protein: K2JND9 - RDD family protein - Helicobacter pylori R036d - 3 TMS

2.A.133.2.1  RDD motif membrane protein 169 aas and 3 or 4 TMSs, required for growth with acetate as a sole carbon source (Deutschbauer et al. 2011).
Example: RDD protein of Shewanella oneidensi
Protein: Q8EH59 - RDD family protein - Shewanella oneidensis (strain MR-1) - 3 TMS

2.A.133.2.2  Uncharacterized RDD motif-containing protein of 182 aas and 4 TMSs.
Example: UP of Collimonas fungivorans
Protein: WP_082814648.1 - RDD family protein - Collimonas fungivorans - 4 TMS

2.A.133.2.3  Uncharacterized RDD family protein of 196 aas and 4 TMSs.
Example: UP of Morococcus cerebrosus
Protein: KIC10202.1 - RDD family protein - Morococcus cerebrosus - 4 TMS

2.A.133.2.4  Uncharacterized RDD domain-containing protein of 157 aas and 3 TMSs
Example: UP of Rhodococcus hoagii
Protein: WP_022597737.1 - RDD family protein - Rhodococcus hoagii - 3 TMS